delta1-piperideine-2-carboxylate reductase
KEGG ortholog K13609
Symbol: dpkA, lhpD
EC: 1.5.1.21

Reactions catalysed:
- L-Pipecolate + NADP+ <=> Delta1-Piperideine-2-carboxylate + NADPH + H+ (R02203)

Pathways:
- Lysine degradation (map00310)
- Tropane, piperidine and pyridine alkaloid biosynthesis (map00960)
- Metabolic pathways (map01100)
- Microbial metabolism in diverse environments (map01120)

Modules:
- Lysine degradation, bacteria, L-lysine => D-lysine => succinate (M00960)

Functional classification:
- Enzymes > 1. Oxidoreductases > 1.5  Acting on the CH-NH group of donors > 1.5.1  With NAD+ or NADP+ as acceptor > 1.5.1.21  1-piperideine-2-carboxylate/1-pyrroline-2-carboxylate reductase (NADPH)

Genes in model organisms:
- Pseudomonas aeruginosa PAO1: PA1252

Cross-references:
- COG: COG2055
- GO: 0047125

References:
- Payton CW and Chang YF. delta1-piperideine-2-carboxylate reductase of Pseudomonas putida. J Bacteriol 149:864-71 (1982) PMID:6801013
- Muramatsu H et al. The putative malate/lactate dehydrogenase from Pseudomonas putida is an NADPH-dependent delta1-piperideine-2-carboxylate/delta1-pyrroline-2-carboxylate reductase involved in the catabolism of D-lysine and D-proline. J Biol Chem 280:5329-35 (2005) doi:10.1074/jbc.M411918200
- Watanabe S et al. Identification and characterization of trans-3-hydroxy-l-proline dehydratase and Delta(1)-pyrroline-2-carboxylate reductase involved in trans-3-hydroxy-l-proline metabolism of bacteria. FEBS Open Bio 4:240-50 (2014) doi:10.1016/j.fob.2014.02.010
